Diacylglycerol kinase (dgkA, b4042, UniProt P0ABN1); also called DAGK, Diglyceride kinase, DGK

Organism: Escherichia coli K-12 MG1655
EC: 2.7.1.107
Location: Cell inner membrane; Multi-pass membrane protein
General function: Involved in diacylglycerol kinase activity
Specific function: Recycling of diacylglycerol produced during the turnover of membrane phospholipid

Reactions
Adenosine triphosphate + 1,2-Diacyl-sn-glycerol <=> ADP + PA(16:0/16:0)
Adenosine triphosphate + 1,2-diacylglycerol => ADP + 1,2-diacyl-sn-glycerol 3-phosphate

Metabolites
1,2-Diacyl-sn-glycerol (didodecanoyl, n-C12:0); 1,2-Diacyl-sn-glycerol (dihexadec-9-enoyl, n-C16:1); 1,2-Diacyl-sn-glycerol (dihexadecanoyl, n-C16:0); 1,2-Diacyl-sn-glycerol (dioctadec-11-enoyl, n-C18:1); 1,2-Diacyl-sn-glycerol (ditetradec-7-enoyl, n-C14:1); 1,2-Diacyl-sn-glycerol (ditetradecanoyl, n-C14:0); 1,2-Dioctadecanoyl-sn-glycerol; Adenosine triphosphate; ADP; DG(10:0/10:0/0:0); DG(10:0/12:0/0:0); DG(10:0/14:0/0:0); DG(10:0/15:0/0:0); DG(10:0/16:0/0:0); DG(10:0/16:1(9Z)/0:0); DG(10:0/18:0/0:0); DG(10:0/18:1(9Z)/0:0); DG(10:0/19:1(9Z)/0:0); DG(12:0/10:0/0:0); DG(12:0/12:0/0:0); DG(12:0/14:0/0:0); DG(12:0/15:0/0:0); DG(12:0/16:0/0:0); DG(12:0/16:1(9Z)/0:0); DG(12:0/18:0/0:0); DG(12:0/18:1(9Z)/0:0); DG(12:0/19:1(9Z)/0:0); DG(14:0/10:0/0:0); DG(14:0/12:0/0:0); DG(14:0/14:0/0:0); DG(14:0/15:0/0:0); DG(14:0/16:0/0:0); DG(14:0/16:1(9Z)/0:0); DG(14:0/18:0/0:0); DG(14:0/18:1(9Z)/0:0); DG(14:0/19:1(9Z)/0:0); DG(15:0/10:0/0:0); DG(15:0/12:0/0:0); DG(15:0/14:0/0:0); DG(15:0/15:0/0:0); DG(15:0/16:0/0:0); DG(15:0/16:1(9Z)/0:0); DG(15:0/18:0/0:0); DG(15:0/18:1(9Z)/0:0); DG(15:0/19:1(9Z)/0:0); DG(16:0/10:0/0:0); DG(16:0/12:0/0:0); DG(16:0/14:0/0:0); DG(16:0/15:0/0:0); DG(16:0/16:0/0:0); DG(16:0/16:1(9Z)/0:0); DG(16:0/18:0/0:0); DG(16:0/18:1(9Z)/0:0); DG(16:0/19:1(9Z)/0:0); DG(16:1(9Z)/10:0/0:0); DG(16:1(9Z)/12:0/0:0); DG(16:1(9Z)/14:0/0:0); DG(16:1(9Z)/15:0/0:0); DG(16:1(9Z)/16:0/0:0); DG(16:1(9Z)/16:1(9Z)/0:0); DG(16:1(9Z)/18:0/0:0); DG(16:1(9Z)/18:1(9Z)/0:0); DG(16:1(9Z)/19:1(9Z)/0:0); DG(18:0/10:0/0:0); DG(18:0/12:0/0:0); DG(18:0/14:0/0:0); DG(18:0/15:0/0:0); DG(18:0/16:0/0:0); DG(18:0/16:1(9Z)/0:0); DG(18:0/18:0/0:0); DG(18:0/18:1(9Z)/0:0); DG(18:0/19:1(9Z)/0:0); DG(18:1(9Z)/10:0/0:0); DG(18:1(9Z)/12:0/0:0); DG(18:1(9Z)/14:0/0:0); DG(18:1(9Z)/15:0/0:0); DG(18:1(9Z)/16:0/0:0); DG(18:1(9Z)/16:1(9Z)/0:0); DG(18:1(9Z)/18:0/0:0); DG(18:1(9Z)/18:1(9Z)/0:0); DG(18:1(9Z)/19:1(9Z)/0:0); DG(19:1(9Z)/10:0/0:0); DG(19:1(9Z)/12:0/0:0); DG(19:1(9Z)/14:0/0:0); DG(19:1(9Z)/15:0/0:0); DG(19:1(9Z)/16:0/0:0); DG(19:1(9Z)/16:1(9Z)/0:0); DG(19:1(9Z)/18:0/0:0); DG(19:1(9Z)/18:1(9Z)/0:0); DG(19:1(9Z)/19:1(9Z)/0:0); Hydrogen ion; PA(16:0/16:0)

Gene Ontology
Component: cell part; membrane
Function: catalytic activity; diacylglycerol kinase activity; kinase activity; transferase activity; transferase activity, transferring phosphorus-containing groups
Process: metabolic process; organophosphate metabolic process; phospholipid biosynthetic process; phospholipid metabolic process

References
PMID 8265357, PMID 9278503, PMID 15919996, PMID 16738553, PMID 6309817, PMID 2984194, PMID 8071224